Metabolic pathway of 5ALA
Photodynamic diagnosis of pleural malignant lesions with a combination of 5-aminolevulinic acid and intrinsic fluorescence observation systems. Masahiro Kitada, et al. BMC Cancer. 2015;15:174. PMC4374504, F3

The metabolic pathway of 5ALA. Exogenous 5ALA is ingested and promptly metabolized to heme in normal cells. In contrast, the fluorescent substance protoporphyrin IX accumulates selectively in cancer cells, emitting red to pink fluorescence of about 630 nm, because cancer cells have high porphobilinogen deaminase activity and low ferrochelatase activity.

Candidate Homo sapiens genes, from OCR of the figure and alias matching: HBZ, FECH, HBA1, HBG2, HBG1, HBB, HBM, HMBS, HBQ1, HBE1, HBD, HBA2
